Necrotic pathway: Oxidative stress-induced DNA damage could activate cytosolic PARP by acetylation, which upon translocating to the nucleus, performs NAD + dependent PARylation
The ultimate fate determinants of drug induced cell-death mechanisms in Trypanosomatids. Payel Das, et al. Int J Parasitol Drugs Drug Resist. 2021 Apr;15:81-91. PMC7900639, F3

The Necrotic pathway: Oxidative stress-induced DNA damage could activate cytosolic PARP by acetylation, which upon translocating to the nucleus, performs NAD + dependent PARylation. Massive depletion in NAD+ and ATP leads to necrosis. Deacetylation of PARP by NAD + dependent deacetylase SIR2 or equivalent enzyme (HDAC) is necessary to inhibit PARP activity, thereby blocking necrosis.

Text mining of the figure suggests these Homo sapiens genes: PARP1, PARP2, PARP3, TIPARP, PARP6, PARP8, PARP10, PARP15, PARP4, TNKS, PARP14, PARP16, PARP11, PARP12, TNKS2, PARP9, HDAC2, HDAC3, HDAC9, HDAC4, HDAC6, SIRT2, SIRT4, HDAC8, HDAC11, HDAC1, HDAC5, SIRT5, SIRT3, SIRT1, SIRT7, SIRT6, HDAC7, HDAC10
